Organism: Burkholderia orbicola (strain MC0-3)

Sub-pathway: menaquinol from 1,4-dihydroxy-2-naphthoate
Step 2 of 2: Ubiquinone/menaquinone biosynthesis C-methyltransferase UbiE, gene ubiE (Bcenmc03_2759), UniProt B1JYJ6, EC 2.1.1.163, 2.1.1.201
  a 2-demethylmenaquinol + S-adenosyl-L-methionine = a menaquinol + S-adenosyl-L-homocysteine + H(+) [RHEA:42640]
  a 2-methoxy-6-(all-trans-polyprenyl)benzene-1,4-diol + S-adenosyl-L-methionine = a 5-methoxy-2-methyl-3-(all-trans-polyprenyl)benzene-1,4-diol + S-adenosyl-L-homocysteine + H(+) [RHEA:28286]
  Function: Methyltransferase required for the conversion of demethylmenaquinol (DMKH2) to menaquinol (MKH2) and the conversion of 2-polyprenyl-6-methoxy-1,4-benzoquinol (DDMQH2) to 2-polyprenyl-3-methyl-6-methoxy-1,4-benzoquinol (DMQH2).
  Evidence for the pathway: by sequence model

Pathway: menaquinone biosynthesis (quinol/quinone metabolism) in Burkholderia orbicola (strain MC0-3).
